Complex: CDKN1B-FLT3 complex
Species: Homo sapiens
Database: CORUM
Description: FLT3 as well as FLT3-ITD form a complex with p27 (CDKN1B, KIP1) to phosphorylate p27 at tyrosine residue 88 (pY88-p27). This specific phosphorylation of p27 inhibits the activity of p27 resulting in stimulation of cell proliferation. Phosphorylation of pY88-p27 is an immediate event following FLT3 activation. Binding of p27 to FLT3 involves the N-terminal domain of p27 and TKD1 of the tyrosine kinase domain of FLT3.
Synonyms: FLT3-p27KIP1 complex
Functions: cell surface receptor protein tyrosine kinase signaling pathway; growth factor binding; regulation of cell population proliferation
Disease: p27 (CDKN1B, KIP1) is phosphorylated on tyrosine 88 in primary AML blast cells from patients expressing either FLT3 WT or FLT3-ITD.
Drugs: Treatment with quizartinib (AC220) significantly reduced p27 tyrosine 88 phosphorylation (pY88-p27) in cells isolated from patients with acute myeloid leukemia expressing wild type FLT3 , but not in all patients with FLT3-ITD mutation. Dasatinib treatment alone reduced pY88-p27 phosphorylation to 38% of vehicle-treated cells and the combination of dasatinib and quizartinib further reduced pY88-p27 to 23%. This indicates, that some AML patients express additional p27-phosphorylating tyrosine kinases that can be inhibited by dasatinib or combinations of tyrosine kinase inhibitors (PMID: 28522571).
Cell line: HEK293T cells; MV4.11 cells; U2OS cells
Purification: anti bait coimmunoprecipitation; gst pull down; fluorescence microscopy
Reference: PMID 28522571

Subunits (2):
- CDKN1B (cyclin dependent kinase inhibitor 1B): Cyclin-dependent kinase inhibitor 1B
- FLT3 (fms related receptor tyrosine kinase 3): Receptor-type tyrosine-protein kinase FLT3
